Caption: Metabolic pathway of plant hormone signal transduction in C. oliveri. The color boxes represent substances assigned at least one unigene in C. oliveri; the boxes are divided into four colors, representing the genes expression in the root, stem, leaf, and male cone in turn.
Paper: Full-Length Transcriptome Analysis of Four Different Tissues of Cephalotaxus oliveri. Ziqing He, et al. Int J Mol Sci. 2021 Jan;22(2):787. PMC7830723, F9
Pathway figure: Metabolic pathway of plant hormone signal transduction in C
